Target: N-acetyltransferase 8 like
Class: enzyme
Family: Acyltransferases
Genes: human ASPNAT; mouse Nat8l; rat Nat8l

Ligands:
compound 5 [Stecula et al., 2020] (inhibitor, inhibition; pKi 6.4; human)